Nimodipine
Rattus norvegicus, Comparative Toxicogenomics Database, MeSH D009553

Interactions in context:
- Nimodipine inhibits the reaction [APP protein results in increased uptake of Calcium] (PMID 12383957)
- Nimodipine inhibits the reaction [Sevoflurane results in increased expression of BAX protein] (PMID 33171207)
- Nimodipine inhibits the reaction [Sevoflurane results in decreased expression of BCL2 protein] (PMID 33171207)
- Nimodipine inhibits the reaction [Potassium results in increased secretion of CALCA protein] (PMID 18178321)
- Nimodipine inhibits the reaction [Sevoflurane results in increased expression of CASP3 protein modified form] (PMID 33171207)
- Nimodipine inhibits the reaction [Sevoflurane results in increased expression of CASP9 protein modified form] (PMID 33171207)
- Nimodipine inhibits the reaction [Pilocarpine results in increased expression of CAT protein] (PMID 16115668)
- Nimodipine inhibits the reaction [Sevoflurane results in increased expression of CYCS protein] (PMID 33171207)
- Nimodipine inhibits the reaction [Dichlorvos results in increased activity of DBH protein] (PMID 12186780)
- Nimodipine inhibits the reaction [Dichlorvos results in decreased activity of DRD2 protein] (PMID 12186780)
- Nimodipine affects the reaction [Haloperidol results in increased expression of FOS protein] (PMID 17913375)
- Nimodipine inhibits the reaction [[lead acetate results in increased abundance of Lead] which results in decreased expression of and results in decreased phosphorylation of GJA1 protein] (PMID 36925031)
- Nimodipine inhibits the reaction [4-OH-2',3,3',4',5'-pentachlorobiphenyl results in increased expression of JUN protein] (PMID 16300829)
- Nimodipine inhibits the reaction [KCNH2 protein affects the abundance of Calcium] (PMID 11040061)
- Nimodipine inhibits the reaction [Dichlorvos results in increased phosphorylation of MAP2 protein] (PMID 16635102)
- Nimodipine promotes the reaction [ferrous sulfate results in increased expression of MMP13 protein] (PMID 27095094)
- Nimodipine inhibits the reaction [NPPC protein results in increased uptake of Calcium] (PMID 18222015)
- Nimodipine inhibits the reaction [[lead acetate results in increased abundance of Lead] which results in decreased expression of and results in decreased phosphorylation of PRKCA protein] (PMID 36925031)
- Nimodipine inhibits the reaction [Dichlorvos results in increased activity of TH protein] (PMID 12186780)
- Nimodipine inhibits the reaction [ferrous sulfate results in increased expression of TIMP1 protein] (PMID 27095094)

Effects on cell and tissue processes:
- Nimodipine inhibits the reaction [Elapid Venoms results in increased apoptotic process], in Brain, Neurons, Cells, Cultured (PMID 23370290)
- Nimodipine promotes the reaction [ferrous sulfate results in increased apoptotic process], in Hepatic Stellate Cells, Cell Line, Transformed (PMID 27095094)
- Nimodipine results in decreased apoptotic process, in Brain (PMID 11086739)
- Nimodipine inhibits the reaction [Elapid Venoms results in increased calcium ion import], in Brain, Neurons, Cells, Cultured (PMID 23370290)
- Nimodipine inhibits the reaction [gomesin results in increased calcium-mediated signaling], in PC12 Cells (PMID 20433817)
- Nimodipine inhibits the reaction [gomesin results in increased cell death], in PC12 Cells (PMID 20433817)
- Nimodipine results in decreased cell death, in Central Nervous System, Neurons, Cells, Cultured (PMID 8884763)
- Nimodipine results in decreased cell death, in Hypothalamus, Neurons, Cells, Cultured (PMID 8884763)
- Nimodipine results in decreased cell death, in Hippocampus, Neurons (PMID 2384539)
- Nimodipine inhibits the reaction [ferrous sulfate results in increased cell population proliferation], in Hepatic Stellate Cells, Cell Line, Transformed (PMID 27095094)
- Nimodipine results in decreased cell population proliferation, in Aorta, Connective Tissue, Fibroblasts, Cells, Cultured (PMID 7541285)
- Nimodipine inhibits the reaction [GAST protein results in increased histamine secretion mediated by immunoglobulin], in Stomach, Enterochromaffin-like Cells, Cells, Cultured (PMID 11788349)
- Nimodipine inhibits the reaction [Tetradecanoylphorbol Acetate results in increased histamine secretion mediated by immunoglobulin], in Stomach, Enterochromaffin-like Cells, Cells, Cultured (PMID 11788349)
- Nimodipine inhibits the reaction [ferrous sulfate results in increased iron ion transport], in Hepatic Stellate Cells, Cell Line, Transformed (PMID 27095094)
- Nimodipine affects membrane depolarization, in Brain, Neurons (PMID 28713246)
- Nimodipine results in decreased membrane lipid catabolic process, in Brain (PMID 11485234, 9703206)
- Nimodipine inhibits the reaction [Sevoflurane results in increased negative regulation of ATP biosynthetic process], in Hippocampus, Neurons, Cells, Cultured (PMID 33171207)
- Nimodipine inhibits the reaction [Sevoflurane results in increased negative regulation of cell population proliferation], in Hippocampus, Neurons, Cells, Cultured (PMID 33171207)
- Nimodipine results in increased negative regulation of cell population proliferation, in Kidney, Epithelial Cells, Cell Line (PMID 32522578)
- Nimodipine inhibits the reaction [ethylene dichloride results in decreased nucleus organization], in Neurons, Cells, Cultured (PMID 18230303)
- Nimodipine inhibits the reaction [ethylene dichloride results in decreased plasma membrane organization], in Neurons, Cells, Cultured (PMID 18230303)
- Nimodipine inhibits the reaction [(3,4,5-trimethoxy-N-(2-methoxyethyl)-N-(4-phenyl-2-thiazolyl)benzamide results in increased positive regulation of artery smooth muscle contraction], in Aorta (PMID 33872679)
- Nimodipine inhibits the reaction [(3,4,5-trimethoxy-N-(2-methoxyethyl)-N-(4-phenyl-2-thiazolyl)benzamide results in increased positive regulation of artery smooth muscle contraction], in Mesenteric Arteries (PMID 33872679)
- Nimodipine inhibits the reaction [Phenylephrine results in increased positive regulation of artery smooth muscle contraction], in Aorta (PMID 33872679)
- Nimodipine inhibits the reaction [ethylene dichloride results in decreased positive regulation of axon extension], in Neurons, Cells, Cultured (PMID 18230303)
- Nimodipine inhibits the reaction [ethylene dichloride results in decreased positive regulation of cell population proliferation], in Neurons, Cells, Cultured (PMID 18230303)
- Nimodipine inhibits the reaction [Sevoflurane results in increased positive regulation of cytolysis], in Hippocampus, Neurons, Cells, Cultured (PMID 33171207)
- Nimodipine inhibits the reaction [Sevoflurane results in increased positive regulation of cytosolic calcium ion concentration], in Hippocampus, Neurons, Cells, Cultured (PMID 33171207)
- Nimodipine inhibits the reaction [Sevoflurane results in increased positive regulation of mitochondrial membrane permeability], in Hippocampus, Neurons, Cells, Cultured (PMID 33171207)
- Nimodipine inhibits the reaction [Sevoflurane results in increased positive regulation of reactive oxygen species biosynthetic process], in Hippocampus, Neurons, Cells, Cultured (PMID 33171207)
- Nimodipine results in decreased regulation of blood pressure, in Blood Vessels (PMID 2901472)
- Nimodipine affects response to xenobiotic stimulus, in Microsomes, Liver (PMID 39643151)
- [Nimodipine affects response to xenobiotic stimulus] which affects the metabolism of Rivaroxaban, in Microsomes, Liver (PMID 39643151)
- Nimodipine inhibits the reaction [Norepinephrine results in increased vasoconstriction], in Kidney (PMID 3080585)
- Nimodipine inhibits the reaction [Potassium results in increased vasoconstriction], in Middle Cerebral Artery (PMID 15901647)
- Nimodipine inhibits the reaction [Soman results in increased vasoconstriction], in Diaphragm, Blood Vessels (PMID 14649325)
- Nimodipine results in increased vasodilation, in Middle Cerebral Artery (PMID 15901647)
- Nimodipine results in increased vasodilation, in Intestines, Blood Vessels (PMID 14649325)
- Nimodipine results in increased vasodilation, in Myocardium, Blood Vessels (PMID 14649325)
- Nimodipine results in increased vasodilation, in Diaphragm, Blood Vessels (PMID 14649325)
